IGKV1D-39 (Homo sapiens): relations recorded in Comparative Toxicogenomics Database

IGKV1D-39 is affected by 2,2',4,4'-Tetrabromodiphenyl ether [PMID 31675489]; 2,4,6-tribromophenol [PMID 31675489]; 2,4-dibromophenyl 2,4,6-tribromophenyl ether [PMID 31675489]; 3,3',5,5'-tetrabromobisphenol A [PMID 31675489]; bisphenol A [PMID 31675489].